LCD1 (SGD:S000002907)
Organism: Saccharomyces cerevisiae S288C
Type: Gene Ontology causal activity model

Annotated activities:
- LCD1 has damaged DNA binding [PMID 11983176]
- LCD1 acts in DNA damage checkpoint signaling [PMID 11060031]
- LCD1 acts in telomere maintenance via telomerase [PMID 12181334]
- LCD1 acts in establishment of protein localization (input MEC1; ends in site of DNA damage) [PMID 11983176]
Other statements:
- LCD1 (located in nuclear chromosome) [PMID 11983176]
- LCD1 (located in nucleus) [PMID 22842922]